ADGRA3 (G protein-coupled receptor 125)
Signalling relations curated in SPIKE. Organism: Homo sapiens.

Upstream: MYC activates (+) ADGRA3 by transcription regulation. MYC putative target genes [Zeller 2006, PMID 17093053]